Input-output signal processing plasticity of vagal motor neurons in response to cardiac ischemic injury
Input-output signal processing plasticity of vagal motor neurons in response to cardiac ischemic injury. Jonathan Gorky, et al. iScience. 2021 Mar 19;24(3):102143. PMC7898179, F6

Plausible mechanism meditating RIPC effect in H1-receptor-expressing DMV neuronsSchematic of histamine 1 receptor (H1)-expressing neuron highlighting potential mechanism based upon differential gene expression of receptors, intracellular effectors, and neuropeptides. Genes that are uniquely expressed in the H1-expressing neurons of the RIPC cohort compared with non-H1-expressing neurons from the RIPC group and compared with the H1 neurons of the naive and sham cohorts. Brain regions likely acting on the receptors shown are shown along the top above the brackets. All pathway information was derived from literature inferences with several pathway connections representing multiple steps and intermediaries. The combination of genes expressed suggests an increase in calcium influx that Gq signaling that drive the production and release of norepinephrine, atrial natriuretic peptide, and tachykinins from DMV efferent neurons to contribute to cardioprotection derived from remote ischemic preconditioning (RIPC). 5-HTR 6, serotonin receptor 6; M3, muscarinic acetylcholine receptor 3; H1, histamine receptor 1; GRPR, gastrin-releasing peptide receptor; NPR3, naturetic peptide receptor 3; MAPK, mitogen-activated protein kinase; TH, tyrosine hydroxylase; BH, dopamine beta hydroxylase; 5-HTR 3b, serotonin receptor 3b; TRPC6, transient receptor protein 6; DAG, diacylglycerol; IP3, phosphatidylinositol; Dopa, dopamine; NE, norepinephrine; 5-HT, serotonin; Ach, acetylcholine; GRP, gastrin-releasing peptide; ANP, atrial natriuretic peptide; Rpa, raphe pallidus; LHA, lateral hypothalamus; TMN, tuberomammillary nucleus; PVN, paraventricular nucleus; SST, somatostatin; CCK, cholecystokinin; GLP-1, glucagon like peptide 1; VIP, vasoactive intestinal peptide; DBH, dopamine beta hydroxylase; RGS3, regulator of G-protein signaling 3; Cav1.3, voltage-gated calcium channel 1.3; Cav3.x, T-type voltage-gated calcium channels; PKC, protein kinase C; C/EBP Δ, CCAAT/enhancer-binding protein delta.

Possible Homo sapiens genes, matched automatically to the figure's text: GRP, GRPR, NPR3, EBP, TH, RGS3, DBH, TRPC6, SST, CCK, VIP
